Pathway: L-tryptophan degradation via kynurenine pathway
Organism: Sorangium cellulosum (strain So ce56) (Polyangium cellulosum (strain So ce56))

Class: Amino-acid degradation

Sub-pathway: L-kynurenine from L-tryptophan
Step 1 of 2: Tryptophan 2,3-dioxygenase, gene kynA (sce8412), UniProt A9FU01, EC 1.13.11.11
  L-tryptophan + O2 = N-formyl-L-kynurenine [RHEA:24536]
  Cofactors: heme
  Function: Heme-dependent dioxygenase that catalyzes the oxidative cleavage of the L-tryptophan (L-Trp) pyrrole ring and converts L-tryptophan to N-formyl-L-kynurenine. Catalyzes the oxidative cleavage of the indole moiety.
  Evidence for the pathway: by sequence model
